Organism: Homo sapiens
Source: CollecTRI2
Regulator class: candidate transcription cofactor
Content: signed links from curated resources and from text mining of abstracts (ExTRI2); counts in brackets are statements of an increase or a decrease

Activated targets (1):
- SFTPB (surfactant protein B): ExTRI2 (7 up, 0 down); PMID 11152647, 12882447, 16630564

Regulator: CCDC59 (coiled-coil domain containing 59)
